3,4-Dihydro-7-methoxy-2-methylene-3-oxo-2H-1,4-benzoxazine-5-carboxylic acid <=> 3,4-Dihydro-7-methoxy-2-methylene-3-oxo-2H-1,4-benzoxazine-5-carbonyl-CoA
KEGG reaction R11365

Equation
3,4-Dihydro-7-methoxy-2-methylene-3-oxo-2H-1,4-benzoxazine-5-carboxylic acid <=> 3,4-Dihydro-7-methoxy-2-methylene-3-oxo-2H-1,4-benzoxazine-5-carbonyl-CoA

Compounds
  3,4-Dihydro-7-methoxy-2-methylene-3-oxo-2H-1,4-benzoxazine-5-carbonyl-CoA (C11448, C32H43N8O20P3S)
  3,4-Dihydro-7-methoxy-2-methylene-3-oxo-2H-1,4-benzoxazine-5-carboxylic acid (C11468, C11H9NO5)

Substrate-product pairs
  3,4-Dihydro-7-methoxy-2-methylene-3-oxo-2H-1,4-benzoxazine-5-carbonyl-CoA / 3,4-Dihydro-7-methoxy-2-methylene-3-oxo-2H-1,4-benzoxazine-5-carboxylic acid (RC00174)

Pathways
  Biosynthesis of enediyne antibiotics (map01059)
  Metabolic pathways (map01100)
  Biosynthesis of secondary metabolites (map01110)

Modules
  C-1027 benzoxazolinate moiety biosynthesis, chorismate => benzoxazolinyl-CoA (M00826)

Orthologs
  CoA-ligase (sgcH, K21179)

Comment
  unclear reaction
  incomplete reaction
